Sodium Bicarbonate
Cricetulus griseus, Comparative Toxicogenomics Database, MeSH D017693

Sodium Bicarbonate results in increased expression of mRNA:
- MT2 (PMID 15965962)

Interactions in context:
- Sodium Bicarbonate promotes the reaction [MTF1 protein binds to MT2 promoter] (PMID 15965962)
